The role of Asc1 in translation initiation
Fission Yeast Asc1 Stabilizes the Interaction between Eukaryotic Initiation Factor 3a and Rps0A/uS2 for Protein Synthesis. Yi-Ting Wang, et al. Mol Cell Biol. 2019 Oct 1;39(19):e00161-19. PMC6751629, F8

Model of the role of Asc1 in translation initiation. (A) Schematic representation of the interactions of Asc1 and AIMPs with eIF2, eIF3a, and Rps0a/uS2 (40S ribosomal subunit). (B) Asc1 functions as an accessory protein interacted with multiple protein complexes, including eIF2, eIF3, and the 40S ribosomal subunit, to stabilize the formation of the 43S preinitiation complex in the assembly of the elongation-competent 80S ribosome. The results of this study demonstrate that the defect of the interaction between eIF3a and Rps0A/uS2 in the asc1 mutant was ahead of and not due to the activation of the Gcn2-eIF2α signaling pathway. (C) MRS and ERS associated with eIF3a. Coimmunoprecipitation was performed with extracts prepared from strains expressing the proteins of interest in the presence or absence of Asc1. GFP-Trap affinity resin was used to pull down the GFPs. Immunoprecipitates (IPs) were analyzed by Western immunoblotting using antibodies against GFP and Flag. The levels of Flag-tagged proteins in the asc1-deleted strain relative to that in the wild type (given as averages from three independent experiments) are indicated beneath each lane.

Possible Homo sapiens genes, matched automatically to the figure's text: ELF2, EIF3A, RPSA, ELF3
